Pathway: dTTP biosynthesis
Organism: Thermococcus onnurineus (strain NA1)

Class: Pyrimidine metabolism

Member: Flavin-dependent thymidylate synthase, gene thyX (TON_0437), UniProt B6YTN5, EC 2.1.1.148
  dUMP + (6R)-5,10-methylene-5,6,7,8-tetrahydrofolate + NADPH + H(+) = dTMP + (6S)-5,6,7,8-tetrahydrofolate + NADP(+) [RHEA:29043]
  Cofactors: FAD
  Evidence for the pathway: by sequence model
